4-oxoretinoic acid
Coturnix, Comparative Toxicogenomics Database, MeSH C002202

4-oxoretinoic acid affects the expression of mRNA:
- CYP26A1, CYP26B1, CYP26C1 (PMID 16054125)
